Organism: Burkholderia
Source: RegPrecise 3
Regulator type: RNA regulatory element
Genomes: Burkholderia mallei ATCC 23344 (13 genes); Burkholderia xenovorans LB400 (17 genes); Burkholderia vietnamiensis G4 (19 genes); Burkholderia pseudomallei K96243 (13 genes); Burkholderia cepacia AMMD (15 genes); Burkholderia phymatum STM815 (21 genes); Burkholderia sp. 383 (20 genes); Burkholderia glumae BGR1 (22 genes)

Regulated gene orthologs, most conserved first:
- cobG (Cobalamin biosynthesis protein CobG): 8 of 8 genomes (BMA1161, Bxe_B1245, Bcep1808_1610, BPSL1759, Bamb_1574, Bphy_3143, Bcep18194_A4824, bglu_1g18430)
- cbiC (Cobalt-precorrin-8x methylmutase (EC 5.4.1.2)): 8 of 8 genomes (BMA1162, Bxe_B1244, Bcep1808_1609, BPSL1760, Bamb_1573, Bphy_3144, Bcep18194_A4823, bglu_1g18440)
- cbiL (Cobalt-precorrin-2 C20-methyltransferase (EC 2.1.1.130)): 8 of 8 genomes (BMA1163, Bxe_B1243, Bcep1808_1608, BPSL1761, Bamb_1572, Bphy_3145, Bcep18194_A4822, bglu_1g18450)
- cbiGH (Cobalamin biosynthesis protein CbiG / Cobalt-precorrin-3b C17-methyltransferase): 8 of 8 genomes (BMA1164, Bxe_B1242, Bcep1808_1607, BPSL1762, Bamb_1571, Bphy_3146, Bcep18194_A4821, bglu_1g18460)
- cobW (CobW GTPase involved in cobalt insertion for B12 biosynthesis): 8 of 8 genomes (BMA1171, Bxe_B1647, Bcep1808_1601, BPSL1769, Bamb_1556, Bphy_3153, Bcep18194_A4805, bglu_1g18530)
- cobN (CobN component of cobalt chelatase involved in B12 biosynthesis): 8 of 8 genomes (BMA1170, Bxe_B1646, Bcep1808_1602, BPSL1768, Bamb_1557, Bphy_3152, Bcep18194_A4806, bglu_1g18520)
- btuC (ABC-type cobalamin transport system, permease component): 7 of 8 genomes (BMA0686, Bxe_A3501, Bcep1808_2539, BPSL0977, Bphy_2212, Bcep18194_A5786, bglu_1g28200)
- btuD (ABC-type cobalamin transport system, ATPase components): 7 of 8 genomes (BMA0687, Bxe_A3500, Bcep1808_2538, BPSL0978, Bphy_2211, Bcep18194_A5785, bglu_2g14790)
- cobT (Nicotinate-nucleotide--dimethylbenzimidazole phosphoribosyltransferase (EC 2.4.2.21)): 7 of 8 genomes (BMA0688, Bxe_A3499, Bcep1808_2537, BPSL0979, Bphy_2210, Bcep18194_A5784, bglu_1g28190)
- cobS (Cobalamin-5-phosphate synthase CobS): 7 of 8 genomes (BMA0689, Bxe_A3498, Bcep1808_2536, BPSL0980, Bphy_2209, Bcep18194_A5783, bglu_1g28180)
- cobC (Alpha-ribazole-5'-phosphate phosphatase (EC 3.1.3.73)): 7 of 8 genomes (BMA0690, Bxe_A3497, Bcep1808_2535, BPSL0981, Bphy_2208, Bcep18194_A5782, bglu_1g28170)
- chlI (ChlI component of cobalt chelatase involved in B12 biosynthesis): 6 of 8 genomes (Bxe_B1645, Bcep1808_1603, Bamb_1558, Bphy_3151, Bcep18194_A4807, bglu_1g18510)
- chlD (ChlD component of cobalt chelatase involved in B12 biosynthesis): 6 of 8 genomes (Bxe_B1644, Bcep1808_1604, Bamb_1559, Bphy_3150, Bcep18194_A4808, bglu_1g18500)
- btuB (Outer membrane vitamin B12 receptor BtuB): 5 of 8 genomes (BMA0685, Bxe_A3502, BPSL0976, Bphy_2213, bglu_1g28210)
- bglu_2g19320 (hypothetical protein): 5 of 8 genomes (Bxe_B2601, Bamb_4649, Bphy_3437, Bcep18194_B0359, bglu_2g19320)
- cbtA (Predicted cobalt transporter CbtA): 5 of 8 genomes (Bxe_B2600, Bamb_4648, Bphy_3436, Bcep18194_B0360, bglu_2g19310)
- cysG (Uroporphyrinogen-III methyltransferase (EC 2.1.1.107)): 5 of 8 genomes (Bxe_B1649, Bcep1808_1599, Bamb_1554, Bphy_3154, Bcep18194_A4802)
- cbiG (Cobalamin biosynthesis protein CbiG): 5 of 8 genomes (Bcep1808_1598, Bamb_1553, Bphy_3155, Bcep18194_A4801, bglu_1g18540)
- btuR (Cob(I)alamin adenosyltransferase (EC 2.5.1.17)): 5 of 8 genomes (Bcep1808_1597, Bamb_1552, Bphy_3156, Bcep18194_A4800, bglu_1g18550)
- cbiA (Cobyrinic acid A,C-diamide synthase): 5 of 8 genomes (Bcep1808_1596, Bamb_1551, Bphy_3157, Bcep18194_A4799, bglu_1g18560)
- hoxN (HoxN/HupN/NixA family cobalt transporter): 3 of 8 genomes (BMA1172, Bcep1808_1600, BPSL1770)
- btuB1 (Outer membrane vitamin B12 receptor BtuB): 3 of 8 genomes (Bcep1808_5001, Bamb_3886, Bcep18194_B1485)
- bluB (Cobalamin biosynthesis protein BluB @ 5,6-dimethylbenzimidazole synthase, flavin destructase family): 1 of 8 genomes (Bphy_3158)
- btuB2 (Outer membrane (iron.B12.siderophore.hemin) receptor): 1 of 8 genomes (bglu_2g14800)
- btuF (Periplasmic binding protein): 1 of 8 genomes (bglu_2g14780)

Regulog: Cobalamin - Burkholderia
Biological process: Cobalamin biosynthesis
Effector: Adenosylcobalamin
Regulator family: RF00174
